Regulon: SocR regulon
Species: Rhizobium leguminosarum bv. viciae 3841
Database: RegPrecise 3
Biological process: Santhopine utilization
Effector: Mannopine; Deoxyfructosyl glutamine
Regulator family: LacI
Regulator locus tag: pRL120732
Regulog: SocR - Rhizobiales
Regulator type: Transcription factor
Regulation mode: repressor
Size: 4 genes in 2 operons
Method: comparative genomics reconstruction; positions are relative to the first gene's start codon

Regulated operons:
- socR. Sites: ACAAGATACCGGTCTCTGAT at -97 (score 5.4); TAAAGAGACCGGTCTCACAA at -76 (score 6.1). Genes: socR (pRL120732): Santhopine catabolism transcriptional regulator, LacI family.
- socA-socB-socD. Sites: TTGTGAGACCGGTCTCTTTA at -125 (score 6.1); ATCAGAGACCGGTATCTTGT at -104 (score 5.4). Genes: socA (pRL120733): Deoxyfructosyl glutamine and mannopine ABC transporter, periplasmic amino acid-binding protein; socB (pRL120734): Deoxyfructosyl glutamine and mannopine ABC transporter, ATP-binding protein fused to permease component; socD (pRL120735): Fructosyl-amino acid oxidase (EC 1.5.3.-).
